A lipid-related gene of Homo sapiens (LIPID MAPS Proteome Database).

Similarity: Belongs to the enoyl-CoA hydratase/isomerase family.
Subcellular Location: Mitochondrion .
GO function: lyase activity (IEA)
GO process: fatty acid metabolic process (IEA)
GO component: mitochondrion (IEA)
Domains: ClpP/crotonase-like domain; Crontonase, C-terminal; Crotonase_core_superfam; Enoyl-CoA hydratase/isomerase, conserved site

This is ECHDC2, enoyl CoA hydratase domain containing 2 (Homo sapiens).